MIR2355 (Homo sapiens): relations recorded in Comparative Toxicogenomics Database

MIR2355 is affected by chenodeoxycholic acid [PMID 27174168].